Pathway: protein lipoylation via endogenous pathway
Organism: Francisella philomiragia subsp. philomiragia (strain ATCC 25017 / CCUG 19701 / FSC 153 / O#319-036)

Class: Protein modification

Sub-pathway: protein N(6)-(lipoyl)lysine from octanoyl-[acyl-carrier-protein]
Step 2 of 2: Lipoyl synthase, gene lipA (Fphi_1563), UniProt B0TZD6, EC 2.8.1.8
  [[Fe-S] cluster scaffold protein carrying a second [4Fe-4S](2+) cluster] + N(6)-octanoyl-L-lysyl-[protein] + 2 oxidized [2Fe-2S]-[ferredoxin] + 2 S-adenosyl-L-methionine + 4 H(+) = [[Fe-S] cluster scaffold protein] + N(6)-[(R)-dihydrolipoyl]-L-lysyl-[protein] + 4 Fe(3+) + 2 hydrogen sulfide + 2 5'-deoxyadenosine + 2 L-methionine + 2 reduced [2Fe-2S]-[ferredoxin] [RHEA:16585]
  Cofactors: [4Fe-4S] cluster
  Location: Cytoplasm
  Function: Catalyzes the radical-mediated insertion of two sulfur atoms into the C-6 and C-8 positions of the octanoyl moiety bound to the lipoyl domains of lipoate-dependent enzymes, thereby converting the octanoylated domains into lipoylated derivatives.
  Evidence for the pathway: by sequence model
